Organism: Vibrio campbellii (strain ATCC BAA-1116)

Sub-pathway: (S)-dihydroorotate from bicarbonate
Step 2 of 3: Aspartate carbamoyltransferase catalytic subunit, gene pyrB (VIBHAR_03647), UniProt A7MSE0, EC 2.1.3.2
  carbamoyl phosphate + L-aspartate = N-carbamoyl-L-aspartate + phosphate + H(+) [RHEA:20013]
  Evidence for the pathway: by sequence model
Step 3 of 3: Dihydroorotase, gene pyrC (VIBHAR_05227), UniProt A7N655, EC 3.5.2.3
  (S)-dihydroorotate + H2O = N-carbamoyl-L-aspartate + H(+) [RHEA:24296]
  Cofactors: Zn(2+)
  Function: Catalyzes the reversible cyclization of carbamoyl aspartate to dihydroorotate.
  Evidence for the pathway: by sequence model

Sub-pathway: orotate from (S)-dihydroorotate (quinone route)
Step 1 of 1: Dihydroorotate dehydrogenase (quinone), gene pyrD (VIBHAR_02339), UniProt A7N0L2, EC 1.3.5.2
  (S)-dihydroorotate + a quinone = orotate + a quinol [RHEA:30187]
  Cofactors: FMN
  Location: Cell membrane; Peripheral membrane protein
  Evidence for the pathway: by sequence model

Sub-pathway: UMP from orotate
Step 2 of 2: Orotidine 5'-phosphate decarboxylase, gene pyrF (VIBHAR_02856), UniProt A7MUN7, EC 4.1.1.23
  orotidine 5'-phosphate + H(+) = UMP + CO2 [RHEA:11596]
  Evidence for the pathway: by sequence model

Pathway: UMP biosynthesis via de novo pathway (pyrimidine metabolism) in Vibrio campbellii (strain ATCC BAA-1116).
